# abiraterone-C6 oxime
Type: synthetic organic

Targets:
CYP17A1 [CYP17A1] (inhibitor, inhibition; pIC50 7.8; human; PMID 29792703)
CYP21A2 [CYP21A2] (inhibitor, inhibition; pIC50 5.9; human; PMID 29792703)